taraxerol synthase
KEGG ortholog K15819
Symbol: M2
EC: 5.4.99.35

[Reactions catalysed]
  (S)-2,3-Epoxysqualene <=> Taraxerol (R09476)

[Pathways]
  Sesquiterpenoid and triterpenoid biosynthesis (map00909)
  Biosynthesis of secondary metabolites (map01110)

[Functional classification]
  Enzymes > 5. Isomerases > 5.4  Intramolecular transferases > 5.4.99  Transferring other groups > 5.4.99.35  taraxerol synthase

[References]
  Basyuni M et al. Triterpene synthases from the Okinawan mangrove tribe, Rhizophoraceae. FEBS J 274:5028-42 (2007) doi:10.1111/j.1742-4658.2007.06025.x
